Organism: Afipia carboxidovorans (strain ATCC 49405 / DSM 1227 / KCTC 32145 / OM5) (Oligotropha carboxidovorans)

Sub-pathway: D-ribose 5-phosphate from D-ribulose 5-phosphate (non-oxidative stage)
Step 1 of 1: Ribose-5-phosphate isomerase A, gene rpiA (OCAR_6529), UniProt B6JE08, EC 5.3.1.6
  aldehydo-D-ribose 5-phosphate = D-ribulose 5-phosphate [RHEA:14657]
  Evidence for the pathway: by sequence model

Pathway: pentose phosphate pathway (carbohydrate degradation) in Afipia carboxidovorans (strain ATCC 49405 / DSM 1227 / KCTC 32145 / OM5) (Oligotropha carboxidovorans).
